Pathway: dTTP biosynthesis
Organism: Vibrio parahaemolyticus serotype O3:K6 (strain RIMD 2210633)

Class: Pyrimidine metabolism

Member: Thymidylate synthase, gene thyA (VP0524), UniProt Q87SA0, EC 2.1.1.45
  dUMP + (6R)-5,10-methylene-5,6,7,8-tetrahydrofolate = 7,8-dihydrofolate + dTMP [RHEA:12104]
  Location: Cytoplasm
  Evidence for the pathway: by sequence model
